# Drug metabolism - cytochrome P450 (ec00982)

Organism: Escherichia coli K-12 MG1655
Source: ECMDB

## Proteins
Alcohol dehydrogenase, propanol-preferring (adhP, b1478, P39451); Aldehyde-alcohol dehydrogenase (adhE, b1241, P0A9Q7); GSH-dependent disulfide bond oxidoreductase (yfcG, b2302, P77526); Glutathione S-transferase (gst, b1635, P0A9D2); Glutathione S-transferase YfcF (yfcF, b2301, P77544); predicted Fe-containing alcohol dehydrogenase, Pfam00465 family (yiaY, b3589, P37686)

## Metabolites
Aldehyde; Glutathione; Halide; Hydrogen ion; Ketone; NAD; NADH; Secondary alcohol